Metabolic profiling of intracellular amino acid and TCA cycle
Effect of everolimus on the glucose metabolic pathway in mouse skeletal muscle cells (C2C12). Kayoko Yoshida, et al. Metabolomics. 2017;13(8):98. PMC5501892, F3

Metabolic profiling of intracellular amino acid and TCA cycle. Changes in metabolite levels after 48 h exposure to everolimus (closed bars, EVE) were compared to those without everolimus at 48 h (Control). The data represent mean ± S.D. (n = 3). Statistically significant difference between EVE and control: *p < 0.05; **p < 0.01 (Student’s t-test). Abbreviations: Ala alanine, Arg arginine, Asn asparagine, Asp aspartic acid, Cys cysteine, Glu glutamic acid, Gln glutamine, Gly glycine, His histidine, Ile isoleucine, Leu leucine, Lys lysine, Met methionine, Phe phenylalanine, Pro proline, Ser serine, Thr threonine, Trp tryptophan, Tyr tyrosine, Val valine
